Pathway figure: Gene fusions in pancreatic cancer
Paper: Accurate and efficient detection of gene fusions from RNA sequencing data. Sebastian Uhrig, et al. Genome Res. 2021 Mar;31(3):448-460. PMC7919457, Figure 3
Candidate Homo sapiens genes, from OCR of the figure and alias matching: CCDC6, NCOA4, COL14A1, G3BP2, EML4, KANK1, ATP1B1, CDC42BPB, SLC4A4, CDH1, CDH6, NRG1, ERBB3, RET, FGFR2, NTRK1, NTRK3, ALK, ROS1, GRB2, PDZRN3, PFKFB4, RASGRP1, RRBP1, CUX1, SND1, TRIM24, KRAS, RAF1, DNAJB1, BRAF, PRKACA, RAP1B, RAP1A, ARAF

Caption: Gene fusions in pancreatic cancer. Overview of proteins in the MAPK signaling pathway found to be fused in pancreatic tumors. Colored proteins were fused to one of the genes listed in the callouts. Proteins shown in gray were not found to be fused. The frequencies of recurrent fusion partners are indicated in parentheses. The detailed structure of all fusions is depicted in Supplemental Figure S6.
